Automatic matches of the figure's words to Drosophila melanogaster gene names (unchecked): Rassf, hpo, Mer, Taz, sd, tak
Automatic matches of the figure's words to Homo sapiens gene names (unchecked): MST1, SAV1, NF2, LATS1, LATS2
Automatic matches of the figure's words to Mus musculus gene names (unchecked): Mst1, Sav1, Nf2, Lats1, Lats2

Caption: The core Hippo pathway in Drosophila (A) and mammals (B). The core Hippo signaling events are shown. The same color scheme is used for the corresponding pathway components. Phosphorylation events are indicated by dark red arrows. See the text for further details.
Paper: Activation mechanisms of the Hippo kinase signaling cascade. Sung Jun Bae, et al. Biosci Rep. 2018 Aug 31;38(4):BSR20171469. PMC6131212, F1
Pathway figure: Activation mechanisms of the Hippo kinase signaling cascade
